Reaction: 3,4-dihydroxybenzenesulfonate + NH4(+) = 4-aminobenzenesulfonate + O2
Not balanced or not checked.
Compounds:
- 3,4-dihydroxybenzenesulfonate (MNXM6080; chebi:20478), C6H5O5S, charge -1, SMILES O=S(=O)([O-])C1=CC(O)=C(O)C=C1
- NH4(+) (MNXM729302; chebi:28938), H4N, charge 1, SMILES [H][N+]([H])([H])[H]
- 4-aminobenzenesulfonate (MNXM6105; chebi:20313), C6H6NO3S, charge -1, SMILES NC1=CC=C(S(=O)(=O)[O-])C=C1
- O2 (MNXM735438; chebi:15379), O2, charge 0, SMILES O=O

The same reaction in each source database:
- KEGG: 4-Aminobenzenesulfonate + Oxygen + 2 H+ <=> 4-Sulfocatechol + Ammonia
- ModelSEED: O2 + 3 H+ + Sulfanilic acid = NH3 + 4-Sulfocatechol

Names: R05279
EC numbers: 1.14.12.-
Source identifiers: KEGG R05279, ModelSEED rxn03591
MetaNetX MNXR109451
